The Gram-positive Bacterial Hemoglobin Receptor (Isd) Family (TC 9.A.39)
============================================================

Transporter Classification Database family. Class 9: Incompletely Characterized Transport Systems; subclass 9.A: Recognized transporters of unknown biochemical mechanism. 6 transport systems.

9.A.39.1.1  Iron-regulated surface determinant, hemoglobin/myoglobin (but not hemopexin) receptor (IsdB) precursor (645 aas) (believed to extract heme iron and transport it into the cell). The path way for uptake of heme from human methemoglobin by the iron-regulated surface determinants (Isd) is: B(9.A.39.1.1)→ A(9.A.39.1.3)→ C(9.A.39.1.4)→ E(3.A.1.14.18)→ DF(3.A.1.14.18)→ cytoplasm (Zhu et al., 2008). BacteriaIsdB of Staphylococcus aureus (Q6GHV7)
  Substrates: ferroheme b
  Protein: isdB (Q6GHV7) - Iron-regulated surface determinant protein B - Staphylococcus aureus (strain MRSA252) - 2 TMS - Secreted / Peptidoglycan-anchor
  PMIDs: 15213324, 18097052
  Pfam: PF00746, PF05031, PF04650

9.A.39.1.2  Iron regulated surface determinant, Haptoglobin receptor A (HarA or IsdH) precursor (891 aas). Also binds hemoglobin and haptoglobin/hemoglobin complexes with nM or µM binding constants to an 8-stranded anti-parallel β-barrel domain (Dryla et al., 2007). The functionally distinct NEAT (NEAr Transporter) domain within IsdH extracts heme from methemoglobin (Pilpa et al., 2009). Hemoglobin/myoglobin receptor B (IsdB), transferrin, hemin, fetuin, asialofetuin receptor (IsdA), and the cell wall conduit, IsdC may comprise the full system (Villareal et al., 2008).
  Example: IsdHABC of Staphylococcus aureus IsdH (HarA) (Q931P4) IsdA (P0C1S5) IsdB (Q6GHV7) IsdC (Q8KQR1) [Bacteria]
  Substrates: ferroheme b
  Proteins: isdH (Q931P4) - Iron-regulated surface determinant protein H - Staphylococcus aureus (strain Mu50 / ATCC 700699) - 2 TMS; isdA (P0C1S5) - Iron-regulated surface determinant protein A - Staphylococcus aureus - 2 TMS - Secreted / Peptidoglycan-anchor; isdB (Q6GHV7) - Iron-regulated surface determinant protein B - Staphylococcus aureus (strain MRSA252) - 2 TMS - Secreted / Peptidoglycan-anchor; isdC (Q8KQR1) - Iron-regulated surface determinant protein C - Staphylococcus aureus (strain NCTC 8325 / PS 47) - 2 TMS - Secreted / Peptidoglycan-anchor
  Structures: 2E7D, 2Z6F, 2O6P, 3QUG, 3QUH, 3VTM, 3VUA
  PMIDs: 15213324, 18097052, 11418146, 11952908, 15880095, 16544250, 11830639, 15240116, 15718231, 18194816, 17287214
  Pfam: PF00746, PF05031, PF04650

9.A.39.1.3  Iron-regulated surface determinant, IsdA (IsdA binds transferrin, heme, hemoglobin, hemin, fetuin, asialo fetuin, protein A, fibronectin and fibrinogen) (Liu et al., 2008). The pathway for uptake of heme from human methemoglobin by the iron-regulated surface determinants (Isd) is: B (9.A.39.1.1)→ A (9.A.39.1.3) → C (9.A.39.1.4) → E (3.A.1.14.18)→ DF (3.A.1.14.18) → cytoplasm (Zhu et al., 2008).
  Example: IsdA of Staphylococcus aureus (354aas; 2TMSs at the N- and C-termini) (P0C1S5) [Bacteria]
  Substrates: ferroheme b
  Protein: isdA (P0C1S5) - Iron-regulated surface determinant protein A - Staphylococcus aureus - 2 TMS - Secreted / Peptidoglycan-anchor
  PMIDs: 11952908, 15880095, 16544250
  Pfam: PF00746, PF05031

9.A.39.1.4  Iron-regulated surface determinant, IsdC (interacts functionally with IsdA; Liu et al., 2008). The path way for uptake of heme from human methemoglobin by the iron-regulated surface determinants (Isd) is: B(9.A.39.1.1)→ A(9.A.39.1.3)→ C(9.A.39.1.4)→ E(3.A.1.14.18)→ DF(3.A.1.14.18)→ cytoplasm (Zhu et al., 2008). (227aas; 2TMSs at the N- and C- termini)
  Example: IsdC of Staphylococcus aureus (Q8KQR1) [Gram-postitive bacteria]
  Substrates: ferroheme b
  Protein: isdC (Q8KQR1) - Iron-regulated surface determinant protein C - Staphylococcus aureus (strain NCTC 8325 / PS 47) - 2 TMS - Secreted / Peptidoglycan-anchor
  Structures: 2O6P
  PMIDs: 11952908, 11830639, 15240116, 15718231, 18194816, 17287214
  Pfam: PF05031

9.A.39.1.5  Iron-regulated surface determinant (Isd) system: S-layer homologue domain protein (SHDP). IsdX1 and IsdX2 are hemophores that feed heme to IsdC surface protein (Fabian et al., 2009Tarlovsky et al., 2010).
  Example: The IsdC/SHDP iron transporter of Bacillus anthracis IsdC (Q81L43) SHDP (Q6EZT7) [Gram-positive bacteria]
  Substrates: ferroheme b
  Proteins: Q81L43 - LPXTG-motif cell wall anchor domain protein, putative - Bacillus anthracis - 2 TMS; Q6EZT7 - S-layer homology domain protein - Bacillus anthracis - 1 TMS
  PMIDs: 12721629
  Pfam: PF05031

9.A.39.1.6  SKN1 domain-containing protein of 364 aas and 2 TMSs
  Example: SKN1 protein of Leuconostoc carnosum [Firmictues]
  Protein: K0D9A6 - SKN1 domain-containing protein - Leuconostoc carnosum (strain JB16) - 2 TMS